Reaction: (E)-4-coumaroyl-CoA + cyanidin 3-O-beta-D-glucoside + 2 H(+) = cyanidin 3-O-(6-O-(E)-4-coumaroyl-beta-D-glucoside) + CoA
Mass and charge balanced.
Compounds:
- (E)-4-coumaroyl-CoA (MNXM1363816; chebi:85008), C30H38N7O18P3S, charge -4, SMILES CC(C)(COP(=O)([O-])OP(=O)([O-])OC[C@H]1O[C@@H](N2C=NC3=C2N=CN=C3N)[C@H](O)[C@@H]1OP(=O)([O-])[O-])[C@@H](O)C(=O)NCCC(=O)NCCSC(=O)/C=C/C1=CC=C(O)C=C1
- cyanidin 3-O-beta-D-glucoside (MNXM1371015; chebi:77857), C21H19O11, charge -1, SMILES [O-]C1=CC2=[O+]C(C3=CC(O)=C(O)C=C3)=C(O[C@@H]3O[C@H](CO)[C@@H](O)[C@H](O)[C@H]3O)C=C2C([O-])=C1
- H(+) (MNXM1; mnx:PROTON), H, charge 1, SMILES [H+]
- cyanidin 3-O-(6-O-(E)-4-coumaroyl-beta-D-glucoside) (MNXM1368587; chebi:29560), C30H27O13, charge 1, SMILES O=C(/C=C/C1=CC=C(O)C=C1)OC[C@H]1O[C@@H](OC2=CC3=C(C=C(O)C=C3O)[O+]=C2C2=CC(O)=C(O)C=C2)[C@H](O)[C@@H](O)[C@@H]1O
- CoA (MNXM727276; chebi:57287), C21H32N7O16P3S, charge -4, SMILES CC(C)(COP(=O)([O-])OP(=O)([O-])OC[C@H]1O[C@@H](N2C=NC3=C2N=CN=C3N)[C@H](O)[C@@H]1OP(=O)([O-])[O-])[C@@H](O)C(=O)NCCC(=O)NCCS

The same reaction in each source database:
- KEGG: Cyanidin 3-O-glucoside + p-Coumaroyl-CoA <=> Cyanidin 3-O-(6-O-p-coumaroyl)glucoside + CoA
- MetaCyc: cyanidin-3-O-beta-D-glucoside + (E)-4-coumaroyl-CoA => coenzyme A + cyanidin 3-O-[6-O-(4-coumaroyl)]-beta-D-glucoside
- MetaCyc: (E)-4-coumaroyl-CoA + cyanidin-3-O-beta-D-glucoside => cyanidin 3-O-[6-O-(4-coumaroyl)]-beta-D-glucoside + coenzyme A

Names: 4-hydroxycinnamoyl-CoA:cyanidin-3-O-glucoside 6''-O-acyltransferase; anthocyanidin 3-O-glucoside 6''-O-acyltransferase
EC numbers: 2.3.1; 2.3.1.215 (anthocyanidin 3-O-glucoside 6''-O-acyltransferase)
Source identifiers: KEGG R06544, MetaCyc RXN-15327, MetaCyc RXN-8204
MetaNetX MNXR197525
